SLC51A: pathway-derived functional interactions
Reactome functional interaction network. Organism: Homo sapiens.

- SLC51A is functionally linked, without direction, to [same complex] SLC51B.